Organism: Paenibacillus sp. JDR-2
Source: RegPrecise 3
Regulator type: Transcription factor
Regulation mode: activator
Size: 1 genes in 1 operons
Method: comparative genomics reconstruction; positions are relative to the first gene's start codon

Regulated operons:
Operon naoX
  Sites: TGTGAAATTAATCACA at -271 (score 5.3); TGTGAATTAATTCACA at -205 (score 6.2); TGTGAATAATTTCACA at -40 (score 5.4)
  naoX (Pjdr2_2160): FAD-dependent pyridine nucleotide-disulphide oxidoreductase

Regulon: Fnr regulon
Biological process: Anaerobic metabolism
Effector: Oxygen
Regulator family: CRP
Regulator locus tag: Pjdr2_5250
Regulog: Fnr - Bacillales
